Pathway figure: Abnormal Ca2+signaling in SNc DA neurons may cause mitochondrial oxidant stress, proteostasis deficits and eventual cell death
Paper: Upstream deregulation of calcium signaling in Parkinson’s disease. Pilar Rivero-Ríos, et al. Front Mol Neurosci. 2014;7:53. PMC4060956, FIGURE 1
Text mining of the figure suggests these Homo sapiens genes: NACA, LRRK2, PINK1

Caption: Abnormal Ca2+signaling in SNc DA neurons may cause mitochondrial oxidant stress, proteostasis deficits and eventual cell death. Vulnerable neuronal populations display spontaneous slow pacemaking activity employing Cav1.3 L-type Ca2+ channels, prominent Ca2+ currents and low intrinsic Ca2+ buffering capacities. Ca2+ inside the neuron can be transported back across the plasma membrane either via plasma membrane Ca2+-ATPase at the cost of ATP consumption, or through the Na+/Ca2+ exchanger which uses the Na+ gradient across the plasma membrane. Ca2+ is rapidly sequestered by interactions with Ca2+ buffering proteins or taken up into a variety of intracellular organelles. The ER uses a high-affinity Ca2+-ATPase [the sarco-endoplasmic reticulum Ca2+-ATPase (SERCA)] to pump Ca2+ into the ER lumen at the cost of ATP consumption. This pump is also present on cis and medial Golgi membranes, whilst secretory vesicles employ a secretory pathway Ca2+-ATPase (SPCA) which is also be present on the trans Golgi complex. Ca2+ uptake into acidic organelles is mediated by a molecularly unidentified Ca2+-ATPase. Ca2+ flows back into the cytosol from the ER lumen through IP3 receptors (IP3R) or ryanodine receptors (RyR). IP3R are also present on cis and medial Golgi membranes, RyR on trans Golgi membranes, and RyR, TRP and TPC channels are present on acidic organelles. Mitochondria, often in close apposition to the ER or plasma membrane, can take up Ca2+ into the matrix through a mitochondrial Ca2+ uniporter. Ca2+ transfer between ER and mitochondria involves the IP3R on the ER membrane. Ca2+ within mitochondria is necessary for proper ETC function to generate ATP by ATP synthase, but mitochondrial Ca2+ overload can cause mitochondrial oxidant stress (ROS). Toxins as well as familial mutations in PINK1, parkin and DJ-1 affect mitochondrial ATP production and Ca2+ handling, even though the molecular details remain to be determined. The effects of familial mutations in LRRK2 and α-synuclein on mitochondrial functioning are even less clear, but those mutant proteins may cause additional deficits in proteostasis through mechanisms involving Ca2+-regulated events such as autophagy. This may also include alterations in the trafficking of Golgi-derived vesicles to the plasma membrane, resulting in changes in vesicle secretion and in the steady-state levels of surface receptors. Golgi deficits may cause altered trafficking of enzymes destined to lysosomes, with concomitant deficits in lysosomal degradative capacity, or alterations in retromer-mediated retrieval from endolysosomes back to the Golgi. Finally, changes in acidic store Ca2+ levels may affect various endo-lysosomal trafficking steps or the degradative capacity of acidic organelles per se. For further details see text.
